Outer membrane lipoprotein RcsF (rcsF, b0196, UniProt P69411)

Organism: Escherichia coli K-12 MG1655
General function: intracellular signal transduction
Specific function: Essential component of the Rcs signaling system, which controls transcription of numerous genes. Plays a role in signal transduction from the cell surface to the histidine kinase RcsC. May detect outer membrane defects. The system controls expression of genes involved in colanic acid capsule synthesis, biofilm formation and cell division.

Gene Ontology:
Function: anchored component of periplasmic side of cell outer membrane; cell outer membrane; colanic acid biosynthetic process; intracellular; intracellular signal transduction